Bilastine H1-Antihistamine Action
Source: PathBank, through Pathway Commons. Organism: Homo sapiens.
Genes (8): GNAQ, GNB1, GNG2, HRH1, ITPR1, NFKB1, PLCB1, PRKCB
Small molecules (5): 1,2-diacyl-sn-glycerol; 1-phosphatidyl-1D-myo-inositol 4,5-bisphosphate; 1D-myo-inositol 1,4,5-trisphosphate; calcium(2+); histamine
Pathway Commons derived these pairs by rule from the database's reactions. Any PMIDs belong to those reactions, and may not test the pair.

Binary relations derived from the pathway's reactions:
histamine affects HRH1 [PMID 2419744, 11238657, 12147327, 16354729, 18360087, 23333628].
1-phosphatidyl-1D-myo-inositol 4,5-bisphosphate is consumed under control of PLCB1 [PMID 11672421, 11752597, 15219998, 15343367, 17376402].
1-phosphatidyl-1D-myo-inositol 4,5-bisphosphate is used to produce 1D-myo-inositol 1,4,5-trisphosphate [PMID 7486687, 10579907, 11399424, 11672421, 11752597, 13678960 and 5 more]; 1,2-diacyl-sn-glycerol.
PLCB1 controls production of 1D-myo-inositol 1,4,5-trisphosphate [PMID 1319997, 1328213, 1708307, 2558572, 3144974, 7683662 and 35 more]; 1,2-diacyl-sn-glycerol [PMID 1333955, 1374290, 1376928, 1599430, 1644792, 1705565 and 20 more].
ITPR1 controls transport of the chemical calcium(2+) [PMID 1693919, 11413485, 12471263, 15545263, 16920709, 17429043 and 5 more].
Found in complexes with one another: GNAQ, GNB1, GNG2, HRH1 [PMID 7972043, 9238069, 10518015, 15004227, 15782186, 16099817 and 3 more].
GNAQ interacts with PLCB1 [PMID 11753430, 12193606, 16754659].
NFKB1 interacts with PRKCB.